A KEGG ortholog group

Reactions catalysed:
* UDP-D-glucuronate + Thomsen-Friedenreich antigen <=> UDP + Glucuronylated core 1 glycans (linear) (R12482)

Pathways:
* Other types of O-glycan biosynthesis (map00514)

Functional classification:
* KEGG Orthology (KO) > Brite Hierarchies > Protein families: metabolism > Glycosyltransferases
* Enzymes > 2. Transferases > 2.4  Glycosyltransferases > 2.4.1  Hexosyltransferases > 2.4.1.135  galactosylgalactosylxylosylprotein 3-beta-glucuronosyltransferase
* Glycosyltransferases > Glycan extension > O-Glycan
* Glycosyltransferase reactions [br08203.html] > Glucuronyltransferase reactions

This ortholog is beta-1,3-glucuronyltransferase P.
KEGG ortholog K23840
Symbol: GlcAT-P
EC: 2.4.1.135, 2.4.1.-

Genes in model organisms:
* Drosophila melanogaster (fruit fly): GlcAT-P

Cross-references:
* GO: 0015018 0046987 0046988 0046989
* CAZy: GT43

References:
* Kim BT et al. Identification and characterization of three Drosophila melanogaster glucuronyltransferases responsible for the synthesis of the conserved glycosaminoglycan-protein linkage region of proteoglycans. Two novel homologs exhibit broad specificity toward oligosaccharides from proteoglycans, glycoproteins, and glycosphingolipids. J Biol Chem 278:9116-24 (2003) doi:10.1074/jbc.M209344200
